Reaction: Hydroxylamine + Lactamide <-> NH3 + Lactoylhydroxamic acid (SABIO-RK)
MetaNetX Reaction: MNXR129481

Rhodococcus sp.: amidase (EC 3.5.1.4). Source: Acyl transfer activity of an amidase from Rhodococcus sp. strain R312: formation of a wide range of hydroxamic acids (PMID 9687439).
  - Hydroxylamine + Lactamide => Lactoylhydroxamic acid + NH3; rate law Ping Pong Bi Bi; recombinant; pH 7, 22 °C; concentration(Hydroxylamine) 0.5 M, Km(Hydroxylamine) 0.507 M, Km(Lactamide) 0.051 M, kcat 426 s^-1, concentration(Lactamide) 0.1 M, concentration(unknown compound) 0.00165 mg/ml